UMP biosynthesis via salvage pathway in Methanothermobacter thermautotrophicus (strain ATCC 29096 / DSM 1053 / JCM 10044 / NBRC 100330 / Delta H) (Methanobacterium thermoautotrophicum)

Class: Pyrimidine metabolism

Sub-pathway: UMP from uracil
Step 1 of 1: Uracil phosphoribosyltransferase, gene upp (MTH_1114), UniProt O27186, EC 2.4.2.9
  UMP + diphosphate = 5-phospho-alpha-D-ribose 1-diphosphate + uracil [RHEA:13017]
  Cofactors: Mg(2+)
  Regulation: Allosterically activated by GTP.
  Function: Catalyzes the conversion of uracil and 5-phospho-alpha-D-ribose 1-diphosphate (PRPP) to UMP and diphosphate.
  Evidence for the pathway: by sequence model
